Complex: SDH-mABC1-PIC-ANT-ATPase complex
Species: Rattus norvegicus
Database: CORUM
Description: The complex constitutes the mitochondrial ATP-sensitive K(+) channel. Since the authors did not specify ADP/ATP translocase, we used isoform Ant1.
Functions: cation transmembrane transporter activity; cation transport; ion channel activity; mitochondrial inner membrane
Purification: cosedimentation; coimmunoprecipitation
Reference: PMID 15284438

Subunits (6):
- Abcb8 (ATP binding cassette subfamily B member 8): ATP-binding cassette sub-family B member 8, mitochondrial
- Sdhb (succinate dehydrogenase complex iron sulfur subunit B): Succinate dehydrogenase [ubiquinone] iron-sulfur subunit, mitochondrial
- Sdha (succinate dehydrogenase complex flavoprotein subunit A): Succinate dehydrogenase [ubiquinone] flavoprotein subunit, mitochondrial
- Slc25a4 (solute carrier family 25 member 4): ADP/ATP translocase 1
- Atp5f1a (ATP synthase F1 subunit alpha): ATP synthase subunit alpha, mitochondrial
- Slc25a3 (solute carrier family 25 member 3): Phosphate carrier protein, mitochondrial
